LHRH, Leu(6)-des-Et-GlyNH2(10)-
Rattus norvegicus, Comparative Toxicogenomics Database, MeSH C082419

LHRH, Leu(6)-des-Et-GlyNH2(10)- results in increased secretion of protein:
- Fshb, Lhb (PMID 6783399)

Interactions in context:
- Testosterone inhibits the reaction [LHRH, Leu(6)-des-Et-GlyNH2(10)- results in increased secretion of FSHB protein] (PMID 6783399)
- Testosterone inhibits the reaction [LHRH, Leu(6)-des-Et-GlyNH2(10)- results in increased secretion of LHB protein] (PMID 6783399)

Effects on cell and tissue processes:
- LHRH, Leu(6)-des-Et-GlyNH2(10)- results in decreased spermatogenesis, in Testis (PMID 6783399)
- Testosterone promotes the reaction [LHRH, Leu(6)-des-Et-GlyNH2(10)- results in decreased spermatogenesis], in Testis (PMID 6783399)
